# triphosphoribosyl-dephospho-CoA synthase
EC 2.4.2.52
Class: Transferases > Glycosyltransferases > Pentosyltransferases
Systematic name: ATP:3'-dephospho-CoA 5-triphospho-alpha-D-ribosyltransferase
Also called: 2'-(5''-triphosphoribosyl)-3-dephospho-CoA synthase; ATP:dephospho-CoA 5-triphosphoribosyl transferase; CitG; ATP:dephospho-CoA 5'-triphosphoribosyl transferase; MdcB; ATP:3-dephospho-CoA 5''-triphosphoribosyltransferase; MadG

[Reaction]
- ATP + 3'-dephospho-CoA = 2'-(5-triphospho-alpha-D-ribosyl)-3'-dephospho-CoA + adenine

[Reactions in KEGG]
- ATP + Dephospho-CoA <=> 2'-(5-Triphosphoribosyl)-3'-dephospho-CoA + Adenine (R09675)

[Substrates]
- ATP; 3'-dephospho-CoA

[Products]
- 2'-(5-triphospho-alpha-D-ribosyl)-3'-dephospho-CoA; adenine

[Comment]
- ATP cannot be replaced by GTP, CTP, UTP, ADP or AMP. The reaction involves the formation of a new alpha (1''->2') glycosidic bond between the two ribosyl moieties, with concomitant displacement of the adenine moiety of ATP [1,4]. The 2'-(5-triphosphoribosyl)-3'-dephospho-CoA produced can be transferred by EC 2.7.7.61, citrate lyase holo-[acyl-carrier protein] synthase, to the apo-acyl-carrier protein subunit (gamma-subunit) of EC 4.1.3.6, citrate (pro-3S) lyase, thus converting it from an apo-enzyme into a holo-enzyme [1,3]. Alternatively, it can be transferred to the apo-ACP subunit of malonate decarboxylase by the action of EC 2.7.7.66, malonate decarboxylase holo-[acyl-carrier protein] synthase [4].

[Orthologs]
- triphosphoribosyl-dephospho-CoA synthase (mdcB, K13930)
- holo-ACP synthase / triphosphoribosyl-dephospho-CoA synthase (citXG, K13927)
- triphosphoribosyl-dephospho-CoA synthase (citG, K05966): E. coli citG

[History]
- EC 2.4.2.52 created 2002 as EC 2.7.8.25, modified 2008, transferred 2013 to EC 2.4.2.52

[References]
- Schneider K et al. Biosynthesis of the prosthetic group of citrate lyase. Biochemistry 39:9438-50 (2000) PMID:10924139
- Schneider K et al. Identification of triphosphoribosyl-dephospho-CoA as precursor of the citrate lyase prosthetic group. FEBS Lett 483:165-8 (2000) PMID:11042274
- Schneider K et al. Identification of a gene cluster in Klebsiella pneumoniae which includes citX, a gene required for biosynthesis of the citrate lyase prosthetic group. J Bacteriol 184:2439-46 (2002) PMID:11948157
- Hoenke S et al. Biosynthesis of triphosphoribosyl-dephospho-coenzyme A, the precursor of the prosthetic group of malonate decarboxylase. Biochemistry 39:13223-32 (2000) PMID:11052675
